Regulon: ZCF29 regulon
Organism: Candida albicans SC5314
Source: YEASTRACT+ (part 2 of 2)
Targets: 3263 genes: 11 with DNA binding evidence, 3260 with expression evidence, 8 with both
Sign: positive means that the factor raises the gene's expression
Systematic name: C7_03220C_A
Product: Zcf29p

CR_02460W_A, CR_02570C_A, CR_02630C_A, CR_02670C_A, CR_02770C_A, CR_02940C_A, MRP21, CR_03020C_A, DOM34, CR_03400W_A, CR_03410W_A, CR_03760W_A, CR_04120C_A, CR_04140W_A, CR_04580W_A, CR_04600W_A, CR_04650W_A, CR_05210W_A, CR_05310W_A, CR_05330W_A, CR_06520C_A, CR_06570C_A, CR_07190W_A, CR_08000C_A, CR_08480C_A,
UBC9, CR_09010C_A, CR_09240C_A, CR_09330C_A, CR_09530C_A, CR_09590W_A, CR_09930W_A, CR_10040W_A, CR_10060W_A, CR_10120C_A, CR_10140W_A, CR_10460W_A, CSE4, CSP2, CTP1, CUP9, CYB5, CYC1, CYS4, CYT1, DAD1, DAK2, DAO2, DAP1, DBP5,
DCR1, DED81, DEF1, DES1, DFG16, DLD2, DOG1, DPB2, DPS1-1, DQD1, DUR1,2, EAF6, ECM21, EFB1, EFG1, EFT2, EGD1, EGD2, ERD1, ERG1, ERG10, ERG11, ERG12, ERG13, ERG20,
ERG24, ERG251, ERG28, ERG3, ERG5, ERG6, ERG9, EXG2, FAD2, FBA1, FCA1, FCY2, FCY21, FCY23, FET34, FGR23, FMA1, FMP27, FRS1, FRS2, FTH2, FUR1, GAL10, GAP1, GAP5,
GAP6, GAR1, GAT1, GCD11, GCF1, GCN1, GCN20, GCN4, GCR3, GCV1, GCV3, GDH3, GDS1, GIR2, GIS2, GIT1, GIT3, GIT4, GLN1, GLT1, GLY1, GOR1, GPD1, GPD2, GPI1,
GPM2, GPX2, GPX3, GRF10, GRP1, GRS1, GSP1, GSY1, GUK1, GUS1, HAM1, HEM1, HEM13, HEM14, HEM3, HEM4, HGT6, HGT7, HHF22, HIP1, HIS1, HIS3, HIS4, HIS5, HIS7,
HIT1, HMG1, HMO1, HMS1, HMT1, HNT2, HOF1, HOM2, HOM3, HOM6, HRK1, HSP90, HTS1, HXK2, HYM1, IAH1, IDI1, IDP1, IDP2, IFE2, IFF11, IFF3, IFF9, IHD1, ILS1,
ILV1, ILV2, ILV3, ILV5, ILV6, IRO1, KIP3, KRS1, LEU1, LEU2, LEU3, LEU4, LEU42, LIG1, LYS1, LYS12, LYS142, LYS2, LYS21, LYS22, LYS4, LYS9, MCI4, MCM1, MCM2,
MDH1-3, MDJ1, MDM10, MDN1, MEP1, MES1, MET13, MET8, MIG1, MIS11, MIS12, MMD1, MNN1, MNN14, MNN21, C5_01700W_A, MRP17, MRP20, MRP7, MRPL10, MRPL3, MRPL8, MRPS9, MRV5, MSI3,
MTS1, MTW1, MUM2, MVD, NAM2, NAT4, NCE4, NCP1, NDH51, NDT80, NEP1, NHP2, NIP1, NOP10, NOP5, NPL3, NTH1, NUC2, NUO1, NUP, OFD1, OFR1, OLE1, OPI3, OPT1,
OPT2, OPT3, OSM1, OYE23, PAM17, PAN6, PCK1, PCL5, PDC11, PDX3, PES1, PEX1, PEX4, PFK1, PFK2, PGA10, PGA45, PGM2, PHA2, PHO113, PHO13, PHO15, PHO86, PHO87, PLB1,
PMI1, PMM1, PMS1, PMT4, PMT5, PMT6, POL2, POL30, POL32, PRD1, PRO1, PRO2, PRO3, PRP39, PRT1, PSD1, PSF2, PTR22, QCR2, QCR7, QCR8, QCR9, QDR1, QDR3, RAD16,
RAD51, RAD52, RAM1, RBK1, RFC3, RHD1, RHD2, RHR2, RIP1, RKI1, RNA1, RNH35, RNR21, RNR22, ROB1, RPA12, RPF2, RPG1A, RPL10A, RPL11, RPL12, RPL13, RPL14, RPL15A, RPL16A,
RPL17B, RPL18, RPL19A, RPL2, RPL20B, RPL21A, RPL23A, RPL24A, RPL25, RPL27A, RPL28, RPL29, RPL3, RPL30, RPL32, RPL35, RPL37B, RPL38, RPL39, RPL40B, RPL42, RPL43A, RPL4B, RPL5, RPL6,
RPL82, RPL8B, RPL9B, RPP0, RPP1A, RPP1B, RPP2A, RPP2B, RPS1, RPS10, RPS12, RPS13, RPS14B, RPS15, RPS16A, RPS17B, RPS18, RPS19A, RPS20, RPS21, RPS21B, RPS22A, RPS23A, RPS24, RPS25B,
RPS26A, RPS27, RPS28B, RPS3, RPS30, RPS42, RPS4A, RPS5, RPS6A, RPS7A, RPS8A, RPS9B, RRP42, RTT109, SAM4, SAM50, SAS3, SBP1, SCO1, SCS7, SCT1, SDH12, SDH2, SEC2, SEC20,
SER1, SER2, SER33, SES1, SFL2, SFT1, SGT1, SHA3, SHM1, SHM2, SIK1, SIM1, SLC1, SLD1, SLR1, SMF3, SMI1, SMI1B, SMP3, SNO1, SNP3, SNZ1, SOD1, SOD5, SOD6,
SPE1, SPE3, SRB1, SRD1, SSA2, SSB1, SSH1, SSN6, SSZ1, STB3, STF2, STP4, STR2, SUI2, SUI3, SUP35, SUR2, SYG1, TEF1, TEF2, TGL99, THR1, THR4, THS1, TIF,
TIF11, TIF3, TIF34, TIF35, TIF4631, TIF5, TIM12, TIM13, TIM22, TIM23, TIM44, TIM50, TIM54, TMA19, TOM20, TOM22, TOM40, TOM6, TOM70, TOS4, TPI1, TPK1, TPO4, TPS1, TPS3,
TRP2, TRP3, TRP4, TRP5, TRY3, TUF1, TYE7, TYS1, UBA2, UBA4, UBI3, UBP13, UCF1, UGA6, ULP1, UPC2, URA1, URA3, URA4, URA6, USO6, VAS1, VPH2, VTC4, WRS1,
XKS1, XYL2, YBN5, YFH1, YHB1, YHB4, YMC1, YML6, YNK1, YOR1, YPS7, YRB1, YST1, YTH1, YWP1, ZCF29, ZCF3, ZUO1, tP(UGG)4

RNA-seq analysis - WT vs TF Deletion (indirect evidence; PMID 27932543). Strain SN250. Condition: Overnight cultures were resuspended to OD600 = 0.1 in YPD, and allowed to grow for 4–6 hr to reach midexponential phase (OD600 = 0.6–0.8). Cells were cold methanol quenched right before the addition of 5 mM H2O2. The expression of the diferent strains were profiled upon exposure to 5 mM H2O2. Transcription factor gene deletion. Genes negatively regulated (676):
AAP1, ABP1, ACS1, ADH5, ADP1, AFG1, AGT1, AHP1, ALS2, ALS4, AMN1, AMO1, AMS1, AOX1, APE3, APG7, APR1, AQY1, ARA1, ARC15, ARC18, ARC35, ARE2, ARG1, ARG3,
ARG5,6, ARG8, ARO9, ASR1, ASR2, ASR3, ATG1, ATG9, ATX1, AUT7, AXL2, BBC1, BIO2, BMT1, BMT3, BMT4, BMT5, BMT6, BMT7, BMT8, BMT9, BPH1, BRO1, BUD2, BUD31,
C1_00270W_A, C1_00310W_A, C1_00570C_A, C1_00830W_A, C1_00860W_A, C1_01040W_A, C1_01460W_A, C1_01610C_A, C1_01930W_A, C1_02210W_A, C1_02220C_A, C1_02270C_A, C1_02370C_A, C1_02390W_A, PMP5, C1_02720W_A, C1_02950W_A, TCB3, C1_03150C_A, C1_03270W_A, SIP3, C1_03460C_A, C1_03510C_A, C1_03660W_A, C1_03720C_A,
IFD1, C1_04460C_A, C1_04470C_A, C1_04490W_A, C1_04640W_A, C1_04700C_A, C1_05370C_A, C1_05440C_A, C1_05670W_A, C1_05980W_A, C1_06250W_A, C1_06390W_A, C1_07100C_A, C1_07400C_A, C1_07860W_A, C1_07990C_A, OSH2, C1_08900W_A, C1_09000W_A, C1_09060C_A, C1_09070W_A, C1_09220W_A, C1_09310C_A, C1_09340C_A, C1_09430W_A,
C1_09980C_A, C1_10060C_A, C1_10090C_A, C1_10240C_A, C1_10280C_A, C1_10340W_A, C1_10350C_A, C1_10580C_A, TCB1, C1_10730W_A, C1_11140W_A, C1_11200W_A, C1_11270W_A, C1_11280W_A, C1_11670W_A, C1_11920W_A, C1_11950W_A, C1_12140W_A, C1_12400C_A, C1_12430W_A, MMS2, C1_12830C_A, C1_12880C_A, C1_12930C_A, C1_13270W_A,
C1_13430C_A, C1_13750C_A, C1_14030W_A, C1_14060W_A, C2_00180C_A, C2_00510W_A, C2_00750W_A, C2_00860C_A, C2_00870W_A, C2_00940W_A, C2_01250W_A, C2_01340W_A, C2_01540W_A, C2_01870C_A, C2_01920C_A, C2_02150C_A, ZRT3, C2_02410W_A, C2_02520W_A, C2_02550C_A, ECS3, C2_03020C_A, C2_03170W_A, C2_03290W_A, MNN42,
SNF6, C2_04100W_A, C2_04480W_A, C2_04620W_A, C2_05130W_A, C2_05910W_A, C2_06260W_A, C2_06630C_A, C2_06780C_A, C2_06800C_A, C2_06890C_A, C2_06920C_A, C2_07140W_A, C2_07440C_A, C2_07630C_A, C2_07640W_A, C2_07760W_A, C2_08060W_A, C2_08540C_A, C2_08690C_A, C2_08910C_A, RPN12, C2_09030W_A, C2_09480W_A, C2_09590C_A,
C2_09820W_A, C2_09980W_A, C2_10050W_A, ECS1, C2_10170C_A, C2_10300C_A, C2_10630W_A, C3_00400C_A, EIS1, C3_01070C_A, C3_01130C_A, C3_01140W_A, C3_01310W_A, C3_01540W_A, C3_01620W_A, PAL1, C3_02080W_A, C3_02140C_A, C3_02390W_A, C3_02630C_A, C3_02710W_A, C3_02870C_A, BET5, C3_03210W_A, C3_03370C_A,
C3_03410C_A, C3_03680W_A, C3_03690W_A, C3_03740W_A, C3_04230W_A, C3_04330C_A, C3_04740C_A, C3_04840C_A, C3_05300C_A, C3_05320W_A, C3_05360C_A, C3_06040W_A, C3_06290W_A, C3_06410C_A, C3_06490W_A, C3_06670C_A, C3_06730W_A, C3_06750W_A, C3_07070C_A, C3_07330W_A, C3_07380W_A, C4_00170W_A, C4_00190W_A, C4_01230C_A, C4_01240C_A,
C4_01510W_A, C4_01560C_A, ATG11, C4_01830C_A, C4_02160C_A, C4_02340W_A, C4_02420C_A, PRE7, C4_02510W_A, C4_02620C_A, C4_02720C_A, C4_02740W_A, C4_02920W_A, C4_03050C_A, C4_03080W_A, C4_03370C_A, C4_03530W_A, C4_03710C_A, C4_03990C_A, C4_04180C_A, C4_04190C_A, C4_04200C_A, C4_04670C_A, C4_04860W_A, C4_04980W_A,
C4_04990C_A, C4_05080C_A, C4_05390W_A, C4_05400C_A, SEG1, C4_05730W_A, C4_05800C_A, C4_05810W_A, C4_06770W_A, MNN46, C4_07080C_A, C5_00100C_A, UBC13, C5_00580W_A, C5_00750C_A, C5_01230C_A, C5_01420W_A, C5_01440C_A, INP54, C5_02110W_A, C5_02560C_A, C5_02640W_A, C5_02690W_A, C5_02780W_A, C5_03150W_A,
C5_03170C_A, C5_03300C_A, C5_03490C_A, C5_03870C_A, C5_03930C_A, C5_03950W_A, C5_04050W_A, C5_04260W_A, C5_04320C_A, C5_04470C_A, C5_04960W_A, C5_05020C_A, C5_05210W_A, C6_00210W_A, C6_00250W_A, C6_00710W_A, C6_00930C_A, C6_00940C_A, C6_00980C_A, C6_01560W_A, C6_01880W_A, C6_01940W_A, C6_02030C_A, C6_02480W_A, C6_02490C_A,
C6_02530C_A, C6_02560W_A, C6_03780C_A, C6_04110W_A, C6_04140C_A, C6_04190C_A, C6_04230W_A, C6_04280W_A, C6_04340W_A, C6_04410C_A, C6_04420W_A, C6_04650W_A, C7_00230W_A, C7_00260C_A, C7_00430W_A, C7_00790W_A, C7_00850W_A, GDA100, C7_01680C_A, C7_01990C_A, C7_03030W_A, C7_03230C_A, C7_03260C_A, C7_03280C_A, C7_03310W_A,
C7_03350C_A, C7_03370C_A, C7_03460W_A, C7_03680W_A, C7_03780C_A, C7_03860W_A, C7_04280C_A, CCE1, CCN1, CDC28, CDC47, CDC48, CDC5, CDC6, CDC68, CDR1, CDR2, CEK1, CHC1, CHK1, CHS7, CHT3, CHT4, CMK2, CPA1,
CPA2, CPY1, CRN1, CR_00090C_A, CR_00420W_A, CR_01080W_A, CR_01090W_A, CR_01170W_A, CR_01280C_A, CR_01720W_A, BIO4, BIO3, CR_02800C_A, CR_03000C_A, VHT1, CR_03510W_A, CR_03560W_A, CR_03690W_A, CR_03780C_A, CR_04730W_A, CR_04760C_A, CR_04770C_A, CR_04820W_A, CR_05010W_A, CR_05130C_A,
CR_05750W_A, CR_05980W_A, CR_06020W_A, CR_06030C_A, CR_06070W_A, CR_06170W_A, CR_06230W_A, CR_06250W_A, CR_06310W_A, CR_06380C_A, CR_06500C_A, CR_06510W_A, CR_06550C_A, CR_06620W_A, CR_06690C_A, CR_06980W_A, CR_07110C_A, CR_07480W_A, CR_08350W_A, CR_08650C_A, CR_08670C_A, CR_08920W_A, CR_08930C_A, CR_09060W_A, CR_09070C_A,
CR_09100C_A, CR_09140C_A, CR_09410W_A, CR_09670C_A, CR_09700W_A, CR_10190C_A, CR_10440W_A, CSA1, CSH1, CSH3, CSP37, CSR1, CTR1, CUE5, CYB2, DBF2, DDR48, DOA1, DOA4, DOT5, DPM1, DPP1, EAF3, EBP7, ECI1,
ECM29, ECM331, ECM4, ECM42, EHD3, ENA21, ERG4, ERV29, ESC4, ETR1, FAA2-1, FAA2-3, FAB1, FAV2, FGR29, FGR38, FGR51, FGR6-1, FGR6-3, FGR6-4, FMP45, FOX2, FOX3, FRE30, FRE7,
FRE9, FRP1, FTH1, GAD1, GAP2, GAT1, GCY1, GDB1, GIN1, GLC3, GLG2, GLK1, GLK4, GLR1, GLX3, GPH1, GPT1, GRE2, GRE3, GRP2, GSG1, GST2, GTT11, GYP7, HAC1,
HAP2, HAP3, HBR2, HCM1, HEX1, HGT18, HGT3, HGT5, HHF1, HMX1, BIO5, HSM3, HSP104, HSP12, HSP70, HYU1, IFD6, IFE1, IFU5, IHD2, IRS4, ITR1, JAB1, KAR9, KIN3,
KIP2, KNS1, KTR4, LAP3, LAP41, LEM3, LPG20, LRO1, MAC1, MCD4, MCR1, MLH1, MLS1, MNN12, MNN13, MNN24, MNN26, MNN4, MNS1, MRF1, MSH2, MSH6, MSS4, MTLA1, MUM2,
NCR1, NIT2, NRM1, OBPA, OPY2, PCD1, PCL1, PCL2, PDI1, PDK2, PEP1, PEX11, PEX17, PFY1, PGA1, PGA23, PGA52, PGA6, PGA62, PGA7, PGK1, PGM2, PHO114, PHO23, PHO91,
PIL1, PKH2, PKH3, PLB5, PLC1, PLC2, PMC1, PMS1, PNC1, PNG2, POL1, POL93, POT1, PR26, PRB1, PRC2, PRC3, PRD1, PRE10, PRE3, PRE5, PRI2, PRP13, PST1, PST2,
PST3, PUP1, PUP2, PUT4, RAS1, RBE1, RBR1, RBR2, RBT5, RCK2, RDI1, REV3, RGS2, RHD1, RIB4, RIM15, RIM9, RME1, RNR1, RNR21, RPN1, RPN8, RPS27A, RPT2, RPT5,
RPT6, RTA2, SAC1, SAC6, SAP10, SAP9, SAP99, SEC15, SEC18, SFC1, SGE1, SIP5, SKN2, SLA2, KER1, SMC3, SNT1, SOD3, SOL3, SOU1, SPC3, SPC98, SPO1, SPS20, SRD1,
SRO77, SRV2, STB3, STE13, STE23, STE3, STT4, STV1, SWE1, SYS3, TDH3, TEA1, TERT, TES15, TFS1, TPM2, TRP99, TSA1, TSA1B, TTR1, UBI4, UGA1, UGA2, VCX1, VMA10,
VMA2, VMA8, VPS13, VPS21, VPS27, VPS41, VPS70, WH11, WSC2, XOG1, XUT1, XYL2, YCP4, YDC1, YOX1, YVC1, ZCF10, ZCF39, ZCF4, ZNC1, ZRT101, ZRT2, ZWF1, tD(GUC)5, tE(UUC)1,
tR(UCU)4

RNA-seq analysis - WT vs TF Deletion (indirect evidence; PMID 27932543). Strain SN250. Condition: Overnight cultures were resuspended to OD600 = 0.1 in YPD, and allowed to grow for 4–6 hr to reach midexponential phase (OD600 = 0.6–0.8). Cells were cold methanol quenched 15 min post the addition of 5 mM H2O2. The expression of the diferent strains were profiled upon exposure to 5 mM H2O2, after 15 min. Transcription factor gene deletion. Genes negatively regulated (897):
AAP1, ACO1, ADP1, ADR1, AFG1, AFG3, AGP3, AHP1, AKL1, ALD5, ALP1, ALS1, ALS3, ALS4, ALS7, AMS1, AOX1, APG7, APR1, ARD, ARG1, ARG3, ARG5,6, ARG8, ARH2,
ARL3, ARO9, ARR3, ASH1, ASR1, ASR2, ASR3, ATG1, ATG15, ATG9, ATP18, ATS1, ATX1, AUT7, AYR1, BAS1, BCY1, BDF1, BEM2, BGL22, BIO2, BLM3, BMT3, BOI2, BRE1,
BRO1, BTS1, C1_00270W_A, C1_00310W_A, C1_00410C_A, C1_00860W_A, C1_01040W_A, C1_01130W_A, C1_01180C_A, C1_01210W_A, C1_01300W_A, HOT1, C1_01510W_A, C1_01590C_A, C1_01610C_A, C1_01620C_A, C1_01860W_A, C1_01890C_A, C1_01930W_A, C1_02000W_A, C1_02220C_A, C1_02320C_A, PMP5, ATG17, C1_02940C_A,
C1_03050W_A, C1_03270W_A, C1_03330C_A, SIP3, C1_03990W_A, IFD1, C1_04560W_A, NEO1, C1_04640W_A, REC8, C1_04700C_A, C1_04860W_A, C1_05200C_A, C1_05250W_A, C1_05330C_A, C1_05370C_A, C1_05400C_A, C1_05440C_A, C1_05450W_A, C1_05980W_A, C1_06390W_A, C1_06530C_A, C1_06910C_A, RTT102, C1_07390W_A,
C1_07440W_A, OSH2, YPK1, C1_08610C_A, C1_08770W_A, C1_09070W_A, C1_09310C_A, C1_09340C_A, C1_09570W_A, HNV1, C1_10140C_A, C1_10170W_A, C1_10230C_A, C1_10240C_A, C1_10280C_A, C1_10310W_A, C1_10340W_A, C1_10350C_A, C1_10360C_A, C1_10410W_A, GPC1, C1_10730W_A, C1_11150W_A, C1_11200W_A, C1_11270W_A,
C1_11290W_A, C1_11510C_A, C1_11610C_A, C1_11620W_A, C1_11670W_A, C1_11890W_A, C1_12140W_A, C1_12180C_A, C1_12470W_A, C1_12670C_A, RIB7, C1_12830C_A, C1_13270W_A, C1_13430C_A, C1_13650C_A, ZMS1, C1_14030W_A, C1_14060W_A, C1_14250C_A, AEP3, C1_14450C_A, RPN11, C1_14550C_A, C2_00180C_A, C2_00290W_A,
C2_00360C_A, C2_00540W_A, C2_00700W_A, C2_00860C_A, C2_00920W_A, C2_00940W_A, RPN9, C2_01340W_A, ENT2, C2_01530C_A, C2_01540W_A, C2_01630W_A, C2_01870C_A, C2_01920C_A, C2_02120W_A, C2_02150C_A, C2_02410W_A, VAM6, C2_02550C_A, SDH8, BNA32, C2_02650C_A, ECS3, C2_02920W_A, BNA31,
C2_03110W_A, C2_03360W_A, C2_03500W_A, C2_03910C_A, C2_04000C_A, C2_04080W_A, C2_04410W_A, C2_04480W_A, C2_04490W_A, C2_04850C_A, C2_05060C_A, C2_05170W_A, OSH4, C2_05910W_A, C2_06140C_A, C2_06630C_A, C2_06780C_A, C2_06800C_A, C2_06890C_A, ZTA1, C2_07220W_A, C2_07250C_A, C2_07440C_A, C2_07610C_A, C2_07640W_A,
C2_07760W_A, C2_07790C_A, C2_08200W_A, C2_08260W_A, C2_08420W_A, C2_08830W_A, RPN12, C2_09240C_A, C2_09480W_A, C2_09590C_A, C2_09810C_A, C2_09820W_A, C2_09870W_A, C2_09930W_A, C2_09980W_A, C2_10000C_A, ECS1, C2_10170C_A, MET32, C2_10300C_A, C2_10470C_A, C2_10670W_A, C2_10700C_A, C2_10730W_A, C2_10740C_A,
C3_00010C_A, C3_00030C_A, C3_00050C_A, C3_00630W_A, EIS1, C3_00910W_A, C3_00940W_A, C3_01120W_A, C3_01130C_A, C3_01190C_A, C3_01790C_A, PAL1, C3_02630C_A, C3_02710W_A, C3_02870C_A, C3_03190C_A, C3_03410C_A, C3_03570C_A, C3_03680W_A, C3_03690W_A, C3_03740W_A, C3_04170W_A, C3_04330C_A, C3_04720C_A, C3_04800C_A,
C3_04840C_A, C3_04920C_A, C3_05110W_A, C3_05150W_A, C3_05410W_A, C3_05430W_A, C3_05640W_A, C3_06860C_A, C3_07070C_A, C3_07100C_A, C3_07330W_A, C3_07380W_A, C4_00050W_A, C4_00080C_A, C4_00290C_A, C4_00320C_A, C4_00410W_A, C4_00420C_A, C4_00690C_A, C4_00740W_A, C4_00850C_A, C4_01120C_A, C4_01130C_A, C4_01290W_A, TAP42,
ATG11, C4_02340W_A, C4_02420C_A, PRE7, C4_02570C_A, C4_02620C_A, C4_02690W_A, C4_02700W_A, C4_02770C_A, C4_02920W_A, C4_02960W_A, MGM1, C4_03050C_A, C4_03150W_A, C4_04010W_A, C4_04090C_A, C4_04180C_A, C4_04190C_A, C4_04200C_A, SAK1, OMA1, C4_04670C_A, C4_05160C_A, C4_05390W_A, C4_05400C_A,
SEG1, C4_05640C_A, C4_05800C_A, C4_05810W_A, C4_05820W_A, C4_05980C_A, C4_06650W_A, C4_06690C_A, C4_06710W_A, C4_06770W_A, C4_06790W_A, SEM1, C4_07020C_A, C4_07040W_A, BRR2, C4_07220C_A, C4_07260W_A, C5_00100C_A, C5_00330C_A, DNF2, C5_00580W_A, C5_00790C_A, C5_01260W_A, C5_01350W_A, C5_01420W_A,
C5_01430C_A, C5_02110W_A, PRE4, C5_02620C_A, C5_02830W_A, C5_03150W_A, C5_03170C_A, C5_03260C_A, C5_03470C_A, C5_03490C_A, C5_03690W_A, C5_03810C_A, CWC25, C5_04360C_A, C5_04390C_A, C5_04470C_A, C5_04870W_A, C5_04980W_A, C5_05180W_A, C5_05340W_A, C5_05360C_A, C6_00250W_A, C6_00800C_A, GPX31, C6_00920W_A,
C6_00930C_A, C6_01360W_A, C6_01370W_A, C6_01400W_A, C6_01620W_A, C6_01940W_A, C6_02030C_A, C6_02180W_A, C6_02210W_A, C6_02230W_A, C6_02720C_A, C6_02930W_A, C6_03040C_A, C6_03180C_A, C6_03220W_A, C6_03260W_A, C6_03520C_A, C6_03590C_A, C6_03780C_A, C6_03880W_A, C6_04420W_A, C6_04470C_A, C6_04530C_A, C7_00130W_A, C7_00330C_A,
C7_00350C_A, C7_00430W_A, GDA100, C7_01040C_A, C7_02090C_A, C7_02140W_A, C7_02280W_A, C7_02460C_A, C7_02520W_A, C7_02780W_A, DOA10, C7_03150W_A, C7_03230C_A, C7_03280C_A, C7_03350C_A, C7_03400C_A, C7_03560W_A, C7_03780C_A, C7_03850W_A, C7_03860W_A, C7_04060W_A, C7_04210C_A, C7_04260W_A, C7_04280C_A, SYF2,
CAP1, CAT1, CCC1, CCC2, CCR4, CCS1, CDC24, CDC39, CDC4, CDC48, CDC53, CDH1, CDL1, CDR1, CDR2, CDR4, CDS1, CFL5, CHC1, CHK1, CHS2, CHS4, CHT3, CIP1, CIS2,
CIT1, CKA1, CNH1, CPA1, CPA2, CPY1, CRM1, CR_00090C_A, CR_00110W_A, NGS1, CR_00290W_A, CR_01090W_A, TAF10, CR_01170W_A, CR_01280C_A, CR_01630C_A, ACU1, CR_01790C_A, BIO4, BIO3, CR_03120W_A, CR_03220C_A, VHT1, CR_03310C_A, CR_03690W_A,
CR_04730W_A, CR_04820W_A, CR_05450C_A, CR_05550C_A, CR_05700C_A, CR_05750W_A, CR_05980W_A, CR_06030C_A, CR_06070W_A, CR_06090W_A, CR_06100C_A, CR_06230W_A, CR_06500C_A, CR_06510W_A, CR_06530W_A, YBH3, CR_06620W_A, CR_06820W_A, CR_07140C_A, CR_07160C_A, CR_07220C_A, CR_07480W_A, CR_07500W_A, CR_07780W_A, CR_07910C_A,
CR_07920W_A, CR_08050C_A, CR_08200C_A, CR_08260C_A, CR_08310C_A, CR_08330W_A, CR_08350W_A, CR_08420W_A, CR_08440W_A, CR_08470W_A, CR_08610W_A, CR_08900C_A, CR_08920W_A, SLP3, CR_09070C_A, CR_09100C_A, CR_09140C_A, CR_09460C_A, CR_09490W_A, CR_09580C_A, CR_09670C_A, CR_09700W_A, CR_09750C_A, CR_09800C_A, CR_09990W_A,
CR_10230W_A, CR_10260W_A, CR_10800C_A, CR_10810C_A, CSC25, CSH1, CSP37, CSR1, CTA2, CTA24, CTA26, CTA3, CYM1, CYP5, CYR1, CYS3, DBP2, DCP2, DCW1, DDI1, DDR48, DEM1, DIP5, DJP1, DOA1,
DOA4, DSE1, DUR35, DUR4, EBP7, ECM17, ECM22, ECM29, ECM4, ENA21, ENG1, ENP2, ENT3, FAA2-1, FAB1, FCR1, FET31, FET99, FGR22, FGR3, FGR41, FMP45, FRE10, FRE3, FRE9,
FRP3, FTH1, FUN31, GAC2, GAD1, GAL4, GCS1, GCY1, GDH2, GDI1, GDT1, GFA1, GLC7, GLN4, GLR1, GLX3, GND1, GPA2, GPH1, GPR1, GPT1, GRE2, GSC1, GSH2, GSL1,
GST1, GST2, GST3, GTT11, GTT12, GVP36, GYP2, GYP7, HAP2, HAP3, HGC1, HGT18, BIO5, HNT1, HRQ2, HRT1, HSE1, HSM3, HSP104, HSP12, HSP21, HSP30, HSP70, HSP78, HYR3,
HYU1, ICL1, IDH1, IDH2, IFD6, IFE1, IFF6, IFR1, IFR2, IFU5, IHD2, IME2, INO1, IRA2, ISU1, ITR1, KEL1, KGD1, KGD2, KIN2, KIN3, KIS1, KNS1, KOG1, LAP3,
LAT1, LEM3, LIP7, LPD1, LPG20, LPI9, LSC1, LSC2, LSP1, MAM33, MCR1, MDG1, MDH1-1, MDR1, MET1, MET10, MET14, MET15, MET16, MET2, MET3, MET4, MFA1, MKC1, MLH1,
MLH3, MLT1, MNT1, MOH1, MRF1, MRR1, MSH2, MSS116, MTM1, MUB1, MXR1, MYO5, NCB2, NCR1, NDE1, NIK1, NMD3, NOP14, NOT4, NPL4, NSP1, OBPA, OPY2, ORM1, OYE2,
OYE22, OYE32, PDB1, PDC2, PDI1, PDX1, PEP1, PEP3, PEX11, PEX17, PFK26, PGA17, PGA19, PGA38, PGA56, PGA62, PGA7, PHM7, PHO89, PHR1, PHR3, PIL1, PIM1, PIN3, PKH3,
PLC2, PLD1, PMC1, PNG2, POL93, POT1, PPR1, PR26, PRC2, PRC3, PRE10, PRE2, PRE3, PRE5, PRE6, PRE8, PRE9, PRN1, PRN4, PRP13, PRP5, PRX1, PSF3, PST1, PST2,
PST3, PTP3, PUP1, PUP2, PUP3, PUT1, PYC2, RAD14, RAD2, RAD23, RAD3, RAD6, RAD7, RAS1, RBE1, RBR1, RBR2, RBT5, RCL1, RCT1, REG1, REI1, REV3, RFA1, RGA2,
RGT1, RHD3, RIM101, RIM9, RIX7, RLM1, RME1, RMT2, ROA1, ROD1, ROM2, RPC19, RPL10, RPN1, RPN10, RPN2, RPN3, RPN5, RPN6, RPN7, RPN8, RPS27A, RPT1, RPT2, RPT4,
RPT5, RPT6, RRP8, RTA3, RTG1, RTG3, RVS167, SAC6, SAH1, SAL6, SAM35, SAP9, SAP99, SCH9, SCL1, SCW11, SEC1, SEC18, SEC23, SEC3, SEC62, SFP1, SHP1, SHY1, SIS1,
SIT4, SLA1, SLA2, KER1, SNF1, SNQ2, SNX4, SOD2, SOD3, SOU1, SPA2, SPB4, SPF1, SPL1, SPO72, SRR1, SSD1, SSK1, SSU72, STE23, SUI1, SUL2, SVF1, SYS1, TAC1,
TAL1, TBF1, TFS1, THG1, THI20, TKL1, TLO1, TLO13, TLO16, TLO5, TLO7, TRP99, TRR1, TRX1, TSA1, TSA1B, TSC2, TTR1, TUB1, UBA1, UBC15, UBI4, UBP6, UFE1, UGA1,
UGA2, UGA3, UGT51C1, UME7, UTP13, UTR2, VID27, VMA13, VMA2, VPS1, VPS13, VPS2, VPS20, VPS21, VPS27, VPS35, VPS4, VPS70, VTI1, WH11, WHI3, WSC2, XOG1, YAK1, YCF1,
YCP4, YDC1, YDJ1, YKT6, YMC2, YPT1, ZCF1, ZCF13, ZCF15, ZCF2, ZCF20, ZCF30, ZCF38, ZCF4, ZCF9, ZNC1, ZPR1, ZRT2, ZWF1, tD(GUC)5, tE(UUC)1, tR(UCU)4

RNA-seq analysis - WT vs TF Deletion (indirect evidence; PMID 27932543). Strain SN250. Condition: Overnight cultures were resuspended to OD600 = 0.1 in YPD, and allowed to grow for 4–6 hr to reach midexponential phase (OD600 = 0.6–0.8). Cells were cold methanol quenched 5 min post the addition of 5 mM H2O2.The expression of the diferent strains were profiled upon exposure to 5 mM H2O2 after 5 min. Transcription factor gene deletion. Genes negatively regulated (935):
AAT21, ABC1, ABP1, ACF2, ACH1, ADAEC, ADP1, ADR1, AFG1, AHP1, AHR1, ALP1, ALR1, ALS2, ALS4, AMN1, AMS1, AOX1, APE3, APR1, AQY1, ARA1, ARD, ARG1, ARG11,
ARG3, ARG5,6, ARG8, ARO10, ARO80, ARO9, ARR3, ASH1, ASR1, ASR2, ASR3, ATG1, ATX1, AUR1, AUT7, AXL2, BCR1, BCY1, BDF1, BEM2, BGL2, BIO2, BLM3, BMT1, BMT3,
BMT7, BMT9, BNI1, BOI2, BRG1, BUD5, C1_00270W_A, C1_00310W_A, C1_00410C_A, C1_00830W_A, C1_01040W_A, C1_01130W_A, HOT1, C1_01490W_A, C1_01510W_A, C1_01890C_A, C1_01930W_A, C1_02100W_A, C1_02210W_A, C1_02270C_A, C1_02370C_A, PMP5, C1_02960C_A, C1_03050W_A, TCB3,
C1_03150C_A, C1_03460C_A, C1_03990W_A, IFD1, C1_04180W_A, C1_04460C_A, NEO1, C1_04700C_A, C1_04930C_A, C1_05010C_A, C1_05330C_A, C1_05380C_A, C1_05440C_A, C1_06250W_A, C1_06400C_A, C1_07010W_A, RTT102, C1_07090C_A, C1_07220W_A, C1_07440W_A, C1_07490C_A, C1_07990C_A, OSH2, C1_08730W_A, C1_08900W_A,
C1_09000W_A, C1_09060C_A, C1_09310C_A, C1_09340C_A, C1_09430W_A, C1_09840C_A, C1_09980C_A, C1_10060C_A, C1_10090C_A, C1_10140C_A, C1_10240C_A, C1_10280C_A, C1_10310W_A, C1_10340W_A, C1_10350C_A, C1_10360C_A, C1_10410W_A, TCB1, C1_10730W_A, C1_11150W_A, C1_11200W_A, C1_11270W_A, C1_11280W_A, C1_11580W_A, C1_11670W_A,
C1_11730W_A, C1_11770C_A, C1_11930W_A, CWP419, C1_12060C_A, C1_12070C_A, C1_12140W_A, C1_12180C_A, C1_12400C_A, C1_12570C_A, C1_12670C_A, C1_12880C_A, C1_13240W_A, C1_13250W_A, C1_13430C_A, ZMS1, C1_14030W_A, C1_14060W_A, C1_14250C_A, C2_00180C_A, C2_00540W_A, C2_00860C_A, C2_00940W_A, C2_01310W_A, RPN9,
C2_01540W_A, C2_01750C_A, C2_01870C_A, C2_02050C_A, C2_02150C_A, ZRT3, C2_02410W_A, C2_02490C_A, SDH8, ECS3, C2_02920W_A, C2_03110W_A, C2_03290W_A, C2_03360W_A, C2_03500W_A, MNN42, C2_04080W_A, C2_04110W_A, C2_04410W_A, C2_05060C_A, C2_05580W_A, OSH4, C2_05840W_A, C2_05910W_A, C2_06320W_A,
C2_06440C_A, C2_06530W_A, C2_06630C_A, C2_06710W_A, C2_06740W_A, C2_06780C_A, C2_06800C_A, C2_06890C_A, ZTA1, C2_07250C_A, C2_07280W_A, C2_07440C_A, C2_07630C_A, C2_07640W_A, C2_07740W_A, C2_07760W_A, C2_07790C_A, C2_07810W_A, C2_08200W_A, YCK22, C2_08420W_A, C2_08450W_A, C2_08510W_A, C2_08920W_A, RPN12,
C2_09050C_A, C2_09070C_A, C2_09590C_A, C2_09650W_A, C2_09810C_A, C2_09820W_A, C2_09880C_A, C2_09930W_A, C2_09980W_A, ECS1, MET32, C2_10470C_A, C2_10630W_A, C2_10650W_A, C2_10670W_A, C2_10740C_A, C3_00030C_A, C3_00050C_A, C3_00640W_A, EIS1, C3_00940W_A, C3_01020W_A, C3_01100W_A, C3_01130C_A, C3_01140W_A,
C3_01310W_A, C3_01620W_A, PAL1, C3_02140C_A, C3_02570W_A, C3_02630C_A, C3_02710W_A, C3_02870C_A, C3_03210W_A, C3_03370C_A, C3_03380W_A, C3_03410C_A, C3_03680W_A, C3_03690W_A, C3_04170W_A, C3_04260W_A, C3_04330C_A, C3_04840C_A, C3_05280C_A, C3_05320W_A, C3_05380W_A, C3_05410W_A, C3_05430W_A, C3_05880C_A, C3_06040W_A,
C3_06110C_A, C3_06670C_A, C3_06730W_A, C3_06950W_A, C3_07070C_A, C3_07100C_A, DRS2, C3_07280C_A, C3_07290W_A, C3_07380W_A, C3_07460W_A, C3_07540C_A, C3_07760C_A, C4_00050W_A, C4_00060W_A, C4_00170W_A, C4_00420C_A, YPP1, C4_01420W_A, TAP42, ATG11, C4_02160C_A, C4_02340W_A, C4_02510W_A, C4_02620C_A,
C4_02720C_A, C4_02740W_A, C4_03050C_A, C4_03080W_A, C4_03700W_A, C4_03850W_A, C4_04190C_A, C4_04200C_A, SAK1, C4_04560C_A, C4_04670C_A, C4_05390W_A, C4_05400C_A, C4_05590W_A, SEG1, C4_05730W_A, C4_05800C_A, C4_05810W_A, C4_05900C_A, C4_05980C_A, NUM11, C4_06420W_A, C4_06710W_A, C4_06790W_A, MNN46,
C4_07080C_A, C4_07140W_A, C5_00100C_A, C5_00330C_A, UBC13, DNF2, C5_00580W_A, C5_00790C_A, C5_01230C_A, C5_01420W_A, C5_01560C_A, C5_02110W_A, C5_02310C_A, C5_02590C_A, C5_02780W_A, RUT1, C5_03170C_A, C5_03260C_A, C5_03490C_A, C5_03560W_A, C5_03920C_A, C5_03930C_A, C5_03950W_A, C5_04470C_A, C5_05180W_A,
C6_00250W_A, C6_00270W_A, C6_00800C_A, GPX31, C6_00930C_A, C6_00980C_A, C6_01040C_A, C6_01360W_A, C6_01370W_A, C6_01450C_A, C6_01560W_A, C6_01590W_A, GBU1, C6_01870C_A, C6_01920C_A, C6_02030C_A, C6_02090C_A, C6_02180W_A, C6_02230W_A, C6_02420W_A, C6_02430W_A, C6_03180C_A, C6_03240W_A, C6_03260W_A, C6_03800C_A,
C6_03820C_A, C6_03880W_A, C6_04110W_A, C6_04140C_A, C6_04190C_A, C6_04230W_A, C6_04400W_A, C6_04410C_A, C6_04420W_A, C6_04470C_A, C7_00130W_A, C7_00150W_A, C7_00190W_A, C7_00350C_A, C7_00430W_A, C7_00770W_A, C7_00790W_A, C7_00850W_A, C7_01430C_A, C7_01680C_A, C7_01700W_A, C7_02140W_A, C7_02520W_A, C7_02560W_A, C7_03230C_A,
C7_03310W_A, C7_03350C_A, C7_03480W_A, C7_03560W_A, C7_03590C_A, C7_03780C_A, C7_03860W_A, C7_04280C_A, CAP1, CAS4, CAS5, CAT1, CCC2, CDC10, CDC11, CDC28, CDC39, CDC47, CDC48, CDC5, CDC68, CDR1, CDR2, CEK1, CHC1,
CHK1, CHO1, CHS2, CHS3, CHS4, CHS7, CHT3, CIP1, CIT1, CKA2, CLA4, CLB2, CPA1, CPA2, CPP1, CPY1, CRN1, CRZ2, CR_00090C_A, CR_00290W_A, VHR1, CR_01080W_A, TAF10, CR_01280C_A, CR_01420W_A,
CR_01790C_A, BIO4, BIO3, CR_02030C_A, CR_02550C_A, CR_02680W_A, CR_03000C_A, VHT1, CR_03580C_A, CR_03690W_A, CR_03710C_A, CR_03840C_A, CR_03940W_A, CR_04560C_A, INO80, CR_04730W_A, CR_04760C_A, CR_04820W_A, CR_04850C_A, CR_04860C_A, CR_05700C_A, CR_05750W_A, CR_06040W_A, CR_06070W_A, CR_06100C_A,
CR_06140W_A, CR_06230W_A, CR_06510W_A, CR_06550C_A, YBH3, CR_06620W_A, CR_06650C_A, CR_07480W_A, CR_07780W_A, CR_07920W_A, CR_08200C_A, CR_08350W_A, CR_08470W_A, CR_08900C_A, CR_08920W_A, CR_08930C_A, SLP3, CR_09060W_A, CR_09070C_A, CR_09100C_A, CR_09140C_A, CR_09150W_A, CR_09460C_A, CR_09490W_A, CR_09580C_A,
CR_09660W_A, CR_09670C_A, CR_09700W_A, CR_09990W_A, CR_10230W_A, CR_10260W_A, CR_10420W_A, CR_10630W_A, CR_10800C_A, CSA1, CSH1, CSP37, CSR1, CTA3, CTA8, CTF1, CTR1, CUP9, CWC22, CYP5, CYR1, CYS3, DAC1, DAD4, DBF2,
DDI1, DDR48, DLD2, DNA2, DOA1, DOA4, DOT4, DOT5, DPM1, DRE2, DSE1, EAF3, EBP7, ECI1, ECM29, ECM331, ECM4, ECM42, EHD3, ELF1, EMP70, ENA21, ENG1, ERG25, ERG4,
ERG6, ERO1, ERV29, ESC4, ETR1, FAA2-1, FAA2-3, FAA21, FAA4, FAB1, FAV2, FCR1, FCY24, FEN1, FEN12, FET99, FGR38, FGR41, FGR47, FHL1, FLC1, FLU1, FMP45, FOX2, FOX3,
FRE10, FRE30, FRE7, FRE9, FRP1, FTH1, GAC2, GAD1, GAL4, GCN5, GCS1, GCY1, GDA1, GDB1, GDI1, GEA2, GFA1, GGA2, GIN1, GIN4, GLG2, GLK1, GLK4, GLO1, GLR1,
GLX3, GND1, GPA2, GPH1, GRE2, GRE3, GRP2, GSC1, GST1, GST2, GST3, GTT11, GUT2, GVP36, GYP5, HAC1, HAK1, HAL9, HAP2, HAP3, HAP41, HAP43, HBR2, HEM3, HGC1,
HGT10, HGT18, HGT5, HHF1, HHF22, HHO1, HHT2, HHT21, HMX1, BIO5, HRR25, HRT1, HSL1, HSM3, HSP104, HSP12, HSP70, HST3, HTA1, HTA2, HTB1, ICL1, IFA21, IFD6, IFE1,
IFH1, IFR1, IFR2, IFU5, IHD2, INO1, INT1, IQG1, IRR1, IRS4, ISA1, ISU1, ITR1, JAB1, KEX2, KIN2, KIP1, KIP2, KNS1, KRE1, KRE6, LAP3, LAP41, LCB4, LPG20,
LRG1, LRO1, LSP1, LTE1, LYS143, MCD1, MCD4, MCM3, MCR1, MDR1, MEC1, MET28, MET4, MFA1, MFG1, MIA40, MIH1, MKK2, MLS1, MLT1, MMS22, MNN13, MNN24, MNN26, MNN4,
MNT1, MPH1, MRF1, MRR1, MRS4, MSH2, MSH6, MSN4, MSS11, MSS4, MTM1, MUB1, MYO1, MYO2, MYO5, NAP1, NAR1, NBP35, NCE102, NCE103, NCR1, NHP6A, NIT2, NPL4, NRM1,
NUP60, OBPA, OPT8, OPY2, OYE2, OYE22, OYE32, PCD1, PDE2, PDI1, PDK2, PDR16, PEA2, PEL1, PEP1, PEX11, PEX17, PFY1, PGA23, PGA38, PGA52, PGA6, PGA62, PGA63, PGA7,
PGK1, PHM7, PHO91, PHR1, PHR2, PIL1, PIN3, PKH2, PLB4.5, PLB5, PLC1, PLC2, PLD1, PMC1, PMT1, PMT2, PNG2, POL1, POL93, POT1, POX1, PR26, PRA1, PRC2, PRC3,
PRE10, PRE2, PRE3, PRE5, PRE8, PRE9, PRI2, PRN2, PRN4, PSD2, PST1, PST2, PST3, PTK2, PTP2, PTP3, PUP1, PUP2, PUP3, PYC2, QDR2, RAS1, RBR1, RBR2, RBT5,
RCK2, RCT1, REI1, REV3, RFA1, RFG1, RGA2, RGS2, RHD1, RHO1, RHO2, RIB1, RIM15, RIM9, RMP1, RNR1, ROA1, ROD1, ROM2, RPN1, RPN10, RPN2, RPN3, RPN4, RPN7,
RPN8, RPT1, RPT2, RPT4, RPT5, RPT6, RTA2, RTA3, RTG3, SAC6, SAC7, SAL6, SAP9, SAP99, SAR1, SAS10, SCH9, SCW11, SEC14, SEC18, SEC23, SEC62, SEF1, SEF2, SEN1,
SET3, SFC1, SIP5, SIT1, SLA2, KER1, SLN1, SLY41, SMC1, SMC3, SMC5, SMM1, SNF2, SNM1, SNQ2, SNT1, SNU114, SNX4, SOD2, SOD3, SOK1, SOL1, SOL3, SOU1, SPA2,
SPB4, SPC34, SPC98, SPO72, SPS20, SSN8, SSU1, STE23, STP4, STT4, SUI1, SUR7, SWE1, TAC1, TAL1, TBF1, TCC1, TDH3, TEA1, TERT, TFB3, TFS1, TKL1, TOS1, TPO4,
TRP99, TRR1, TRX1, TSA1, TSA1B, TTR1, TUB1, TUP1, TYE7, UBA1, UBI4, UBP6, UGA1, UGA2, UGA3, UTR2, VCX1, VID27, VMA13, VMA2, VMA4, VMA5, VPS1, VPS13, VPS20,
VPS21, VPS4, VPS70, VRG4, WAL1, WAR1, WH11, WSC2, XOG1, XYL2, YBL053, YCF1, YCK2, YCP4, YDC1, YHM1, YIM1, YMX6, YOX1, YPT52, YVC1, ZCF1, ZCF20, ZCF30, ZCF35,
ZCF39, ZCF4, ZCF6, ZDS1, ZNC1, ZRT101, ZRT2, ZWF1, tE(UUC)1, tR(UCU)4
